Organism: Bos taurus
Type: enzyme
General function: Involved in intracellular signaling cascade
Specific function: GTPase-activating protein for p21-rac and a phorbol ester receptor. Involved in the assembly of neuronal locomotor circuits as a direct effector of EPHA4 in axon guidance (By similarity).

Associated metabolites:
Zinc

Pathways:
D4-GDI Signaling Pathway (SMP0120934)

Protein: N-chimaerin (gene CHN1, UniProt Q17QN0, BMDBP02312)